tauro-alpha-muricholate + 3'-phosphoadenylyl sulfate = tauro-alpha-muricholate 7-sulfate + adenosine 3',5'-bisphosphate + H(+)
Rhea reaction RHEA:67580

Participants:
- tauro-alpha-muricholate [tauro-α-muricholate(1−)]: CHEBI:172400; formula C26H44NO7S, charge -1; SMILES C[C@H](CCC(=O)NCCS(=O)(=O)[O-])[C@H]1CC[C@H]2[C@@H]3[C@H](O)[C@@H](O)[C@@H]4C[C@H](O)CC[C@]4(C)[C@H]3CC[C@]12C
- 3'-phosphoadenylyl sulfate [3'-phosphonato-5'-adenylyl sulfate(4−)]: CHEBI:58339; formula C10H11N5O13P2S, charge -4; SMILES Nc1ncnc2c1ncn2[C@@H]1O[C@H](COP(=O)([O-])OS(=O)(=O)[O-])[C@@H](OP(=O)([O-])[O-])[C@H]1O
- tauro-alpha-muricholate 7-sulfate [tauro-α-muricholate 7-sulfate(2−)]: CHEBI:172401; formula C26H43NO10S2, charge -2; SMILES C[C@H](CCC(=O)NCCS(=O)(=O)[O-])[C@H]1CC[C@H]2[C@@H]3[C@H](OS(=O)(=O)[O-])[C@@H](O)[C@@H]4C[C@H](O)CC[C@]4(C)[C@H]3CC[C@]12C
- adenosine 3',5'-bisphosphate [adenosine 3',5'-bismonophosphate(4−)]: CHEBI:58343; formula C10H11N5O10P2, charge -4; SMILES Nc1ncnc2c1ncn2[C@@H]1O[C@H](COP(=O)([O-])[O-])[C@@H](OP(=O)([O-])[O-])[C@H]1O
- H(+) [hydron]: CHEBI:15378; formula H, charge 1; SMILES [H+]
Reaction SMILES (left to right): [H][C@@]12CC[C@]([H])([C@H](C)CCC(=O)NCCS(=O)(=O)[O-])[C@@]1(C)CC[C@]1([H])[C@@]3(C)CC[C@@H](O)C[C@@]3([H])[C@H](O)[C@@H](O)[C@@]21[H].NC1=NC=NC2=C1N=CN2[C@@H]1O[C@H](COP(=O)([O-])OS(=O)(=O)[O-])[C@@H](OP(=O)([O-])[O-])[C@H]1O>>[H][C@@]12CC[C@]([H])([C@H](C)CCC(=O)NCCS(=O)(=O)[O-])[C@@]1(C)CC[C@]1([H])[C@@]3(C)CC[C@@H](O)C[C@@]3([H])[C@H](O)[C@@H](OS(=O)(=O)[O-])[C@@]21[H].NC1=NC=NC2=C1N=CN2[C@@H]1O[C@H](COP(=O)([O-])[O-])[C@@H](OP(=O)([O-])[O-])[C@H]1O.[H+]
Status: approved, chemically balanced.

Literature: PMID:28442498
